Olfr791 (MGI:MGI:3030625)
Organism: Mus musculus
Type: Gene Ontology causal activity model

Annotated activities:
- Or6c2 acts causally upstream of or within sensory perception of smell [PMID 14611657]
- Or6c2 acts causally upstream of or within G protein-coupled receptor signaling pathway [PMID 14611657]
- Or6c2 has olfactory receptor activity [PMID 14611657]
Other statements:
- Or6c2 (located in membrane) [PMID 14611657]